SynGO synapse annotation of Lyn
GO-CAM causal activity model. Organism: Rattus norvegicus.
Rationale: Fig. 1. Lyn protein tyrosine kinase is enriched in the PSD fraction. Literal: "The subcellular distribution of Src has been previously determined (Huang et al., 2001) and thus Src was used as a positive control in these experiments. The pattern of relative abundance of Lck and Lyn in the various subcellular fractions, as compared with the starting homogenate (H), was similar to that of Src (Fig. 1A). In contrast, the pattern of relative abundance of Yes was distinct from that of Src (Fig. 1A) but similar to that of Fyn (not illustrated)." Fig. 2, using synaptosomal preparation Lyn co-immunoprecipitates with PSD-95. Literal: PSD-95 was immunoprecipitated using a monoclonal anti-PSD-95 antibody and we found a doublet corresponding to PSD-95 in the starting material and immunoprecipitates (Fig. 2). We also found that the immunoprecipitates contained the NR2A subunit of the NMDA receptor (NMDAR2A) indicating that the conditions were appropriate for detecting co-immunoprecipitation of proteins associated with PSD-95. Using these conditions, we found that Lyn, Src, and Yes, but not Lck, were co-immunoprecipitated with PSD-95 (Fig. 2)." Fig. 4. Lyn binds directly to PSD-95 in a GST-pulldown experiment. Literal: "To determine whether PSD-95 may interact directly with Lyn, Src, or Yes PTKs, we performed in vitro binding experiments with purified recombinant Lyn, Src, and Yes proteins, and GST fusion proteins containing regions of PSD-95. As illustrated in Fig. 4A, these regions were the N-terminal half of PSD-95 including the three PDZ domains (GST-PDZ123), the SH3 domain (GST-SH3), and the guanylate kinase homology domain (GST-GK). We found that GST-PDZ123 pulled down Lyn, Src, or Yes in vitro. Likewise GST-SH3 pulled down each of the three Src family kinases (Fig. 4B). ... From these findings, we concluded that Lyn, Src, and Yes may interact directly with PSD-95 via the PDZ123 or SH3 regions but not the GK region.". Experimental description: Rat brains are used for the biochemical fractionation experiments. Literal from M&M: "2.1. Tissue preparation Subcellular fractionation was performed using methods modified from Huttner et al. (1983) and Lin et al. (1998). Briefly, adult male rat forebrain Dounce homogenate (H) was centrifuged at 1000g to remove nuclei and other large debris (pelleted in P1)."

Annotated activities:
1. activity of Lyn [PMID 14529711]
   occurs in: postsynaptic specialization, intracellular component (part of glutamatergic synapse (part of brain)) [PMID 14529711]

Gene products: Lyn